CMIP (c-Maf-inducing protein)
Signalling relations curated in SPIKE. Organism: Homo sapiens.

Interacts with: PIK3R1 (IP) [PMID 20018188]